Release, Cytokine leads to Apoptosis
Key event relationship 3752, AOP-Wiki
Upstream event: Release, Cytokine
Downstream event: Apoptosis

Part of:
- Co-exposure to microplastics and cadmium leading to progression from NAFLD to liver tumorigenesis (AOP 638)